Organism: Homo sapiens
Source: miRTarBase
Content: experimentally tested microRNA to target interactions; genes are those of the organism named

Weak evidence from HITS-CLIP, PMID 19536157 (6):
CIAO1, GNL3L, F9, ISY1, STARD8, TMEM120B

Weak evidence from HITS-CLIP, PMID 23313552 (1):
- DNAL1 (dynein axonemal light chain 1)

Weak evidence from HITS-CLIP, PMID 23824327 (16):
KCNK5 TMEM245 WDR12 ASAH2B RILPL1 SIGLEC10 FAHD1 SYNC MIOX ASAH2 ERGIC1 MLXIP PHAX FAM186A APOLD1 SP140L

Weak evidence from HITS-CLIP, PMID 27418678 (1):
- ZC3H12D (zinc finger CCCH-type containing 12D)

Weak evidence from PAR-CLIP, PMID 20371350 (1):
PEX26

Weak evidence from PAR-CLIP, PMID 22012620 (2):
- DNAAF3 (dynein axonemal assembly factor 3)
- SOD2 (superoxide dismutase 2)

Weak evidence from PAR-CLIP, PMID 22100165 (1):
CLCN6

Weak evidence from PAR-CLIP, PMID 23446348 (3):
- HECA (HECA ribonucleoprotein granule regulator)
- MCRIP2 (MAPK regulated corepressor interacting protein 2)
- TARDBP (TAR DNA binding protein)

Weak evidence from PAR-CLIP, PMID 23592263 (12):
- BAMBI (BMP and activin membrane bound inhibitor)
- CCDC117 (coiled-coil domain containing 117)
- CHAC1 (ChaC glutathione specific gamma-glutamylcyclotransferase 1)
- CYP1B1 (cytochrome P450 family 1 subfamily B member 1)
- FARSA (phenylalanyl-tRNA synthetase subunit alpha)
- GBA1 (glucosylceramidase beta 1)
- KIAA2013 (KIAA2013)
- METTL21A (methyltransferase 21A, HSPA lysine)
- METTL22 (methyltransferase 22, Kin17 lysine)
- PCYT1A (phosphate cytidylyltransferase 1A, choline)
- SLC9A3 (solute carrier family 9 member A3)
- STMN1 (stathmin 1)

Weak evidence from PAR-CLIP, PMID 26701625 (13):
- EIF5 (eukaryotic translation initiation factor 5)
- RAB1B (RAB1B, member RAS oncogene family)
- TPM3 (tropomyosin 3)
- HSP90AB1 (heat shock protein 90 alpha family class B member 1)
- MEF2D (myocyte enhancer factor 2D)
- JADE2 (jade family PHD finger 2)
- PKM (pyruvate kinase M1/2)
- G6PD (glucose-6-phosphate dehydrogenase)
- GAN (gigaxonin)
- ARRB2 (arrestin beta 2)
- ATG9A (autophagy related 9A)
- EI24 (EI24 autophagy associated transmembrane protein)
- FBXW7 (F-box and WD repeat domain containing 7)

Weak evidence from PAR-CLIP, PMID 27292025 (1):
- PPP1R16B (protein phosphatase 1 regulatory subunit 16B)

microRNA: hsa-miR-1302
